MNXR123508: cis,cis-delta17,35-3-hydroxyC54:2-[acyl-carrier protein] dehydratase

Reaction: a cis,cis-delta17,35-3-hydroxyC54:2-[acp] = a trans-delta2-cis,cis-delta17,35-C54:3-[acp] + H2O
Mass and charge balanced.
EC numbers: 4.2.1.M2

The same reaction in each source database:
- MetaCyc RXN1G-220 (cis,cis-delta17,35-3-hydroxyC54:2-[acyl-carrier protein] dehydratase): a cis,cis-delta17,35-3-hydroxyC54:2-[acp] => a trans-delta2-cis,cis-delta17,35-C54:3-[acp] + H2O
- ModelSEED rxn26592 (cis,cis-delta17,35-3-hydroxyC54:2-[acyl-carrier protein] dehydratase; RXN1G-220.c): a cis,cis-delta17,35-3-hydroxyC54:2-[acp] = H2O + a trans-delta2-cis,cis-delta17,35-C54:3-[acp]
